Ortholog: photosystem II PsbU protein
KEGG ortholog K02719
Symbol: psbU

Pathways
* Photosynthesis (map00195)
* Metabolic pathways (map01100)

Functional classification
* KEGG Orthology (KO) > Brite Hierarchies > Protein families: metabolism > Photosynthesis proteins
* Photosynthesis proteins > Photosystem and electron transport system > Photosystem II (P680 chlorophyll a) [OT] > Other subunits in cyanobacteria

Genes in model organisms
* Synechocystis sp. PCC 6803: psbU
